boswellic acid
organism not stated, Comparative Toxicogenomics Database, MeSH C054625

Interactions in context:
- [Frankincense results in increased abundance of boswellic acid] which binds to AKT1 protein (PMID 35317323)
- [Frankincense results in increased abundance of boswellic acid] which binds to EGFR protein (PMID 35317323)
- [Frankincense results in increased abundance of boswellic acid] which binds to VEGFA protein (PMID 35317323)
